TNFSF13: pathway-derived functional interactions
Reactome functional interaction network. Organism: Homo sapiens.

TNFSF13 is functionally linked, without direction, to [same complex, shared input] ANP32A, ELAVL1, NUP214, SET, TNFRSF13B, TNFRSF17, XPO1.